Lysine regulon
Clostridium difficile 630, RegPrecise 3

Biological process: Lysine biosynthesis
Effector: Lysine
Regulator family: RF00168
Regulog: Lysine - Clostridiaceae
Regulator type: RNA regulatory element
Size: 8 genes in 4 operons
Method: comparative genomics reconstruction; positions are relative to the first gene's start codon

Regulated operons:
- COG1288. Element: AGATTGAGGTAGAGG... at -309 (score 111.9). Genes: COG1288 (CD3100): C4-dicarboxylate anaerobic carrier-like.
- lysW. Element: AGAAGGGTAGAGGCG... at -319 (score 101.8). Genes: lysW (CD1655): Predicted lysine transporter, NhaC family.
- asd-dapA-dapB-dapD. Element: CCTAGGGTAGAGGTA... at -346 (score 99.8). Genes: asd (CD3224): Aspartate-semialdehyde dehydrogenase (EC 1.2.1.11); dapA (CD3225): Dihydrodipicolinate synthase (EC 4.2.1.52); dapB (CD3226): Dihydrodipicolinate reductase (EC 1.3.1.26); dapD (CD3227): 2,3,4,5-tetrahydropyridine-2,6-dicarboxylate N-acetyltransferase (EC 2.3.1.89).
- lysC-lysA. Element: AGCCTAGGGTAGAGG... at -251 (score 100.5). Genes: lysC (CD2054): Aspartokinase (EC 2.7.2.4); lysA (CD2053): Diaminopimelate decarboxylase (EC 4.1.1.20).
